Possible Homo sapiens genes, matched automatically to the figure's text: PREX2, PTEN, RAC1, CDKN1C, IGF2

Caption: Working model of consequences of PREX2 truncating mutations. PREX2 is bound to PTEN and its guanine nucleotide exchange factor (GEF) domain is kept in inactive state associated with its C-terminus (C-term) in wild type cells. This results in basal levels of downstream signaling events. In tumors with truncating PREX2 mutations, mutant PREX2 is unable to interact with PTEN. Furthermore, its intramolecular inhibitory confirmation is lost resulting in activation of its GEF activity. This results in GTP loading of RAC1 that in turn leads to direct activation of the PI3K/AKT pathway. These alterations (via still unknown links) perturb DNA methylation and H4K20 trimethylation at critical genomic imprint control region leading to downregulation of a key cell cycle regulator CDKN1C (also known as p57) and upregulation of IGF2 which result in increased cell growth and proliferation.
Paper: Interplay between PREX2 mutations and the PI3K pathway and its effect on epigenetic regulation of gene expression in NRAS-mutant melanoma. Yonathan Lissanu Deribe. Small GTPases. 2016 Jul-Sep;7(3):178-185. PMC5003543, F4
Pathway figure: Working model of consequences of PREX2 truncating mutations
